Pathway: riboflavin biosynthesis
Organism: Campylobacter lari (strain RM2100 / D67 / ATCC BAA-1060)

Class: Cofactor biosynthesis

Sub-pathway: riboflavin from 2-hydroxy-3-oxobutyl phosphate and 5-amino-6-(D-ribitylamino)uracil
Step 1 of 2: 6,7-dimethyl-8-ribityllumazine synthase, gene ribH (Cla_0540), UniProt B9KFN9, EC 2.5.1.78
  (2S)-2-hydroxy-3-oxobutyl phosphate + 5-amino-6-(D-ribitylamino)uracil = 6,7-dimethyl-8-(1-D-ribityl)lumazine + phosphate + 2 H2O + H(+) [RHEA:26152]
  Evidence for the pathway: by sequence model
